Pathway figure: TAZ ameliorates the microglia-mediated inflammatory response via the Nrf2-ROS-NFKB pathway
Paper: TAZ ameliorates the microglia-mediated inflammatory response via the Nrf2-ROS-NF-κB pathway. Ji-Cheng Huang, et al. Mol Ther Nucleic Acids. 2022 Jun 14;28:435-449. PMC9043866, F8
Text mining of the figure suggests these Homo sapiens genes: CASP3, BAX, IL1B
Text mining of the figure suggests these Mus musculus genes: Casp3, 106821731, Bax, H20

Caption: Schematic of TAZ regulation in the inflammatory responseAfter shuttling into the nucleus, TAZ might drive transcription of Nrf2 by interacting with the TEAD transcription factor and induce nc translocation of Nrf2 to enhance antioxidant capacity with reduction of intracellular ROS, resulting in impediment of NF-κB activation to ameliorate the microglia-mediated inflammatory response. Simultaneously, TAZ rescued microglia from apoptosis by preventing mitochondrial dysfunction, followed by blockage of mPTP opening and Cyt C release from mitochondria into the cytosol.
